# homeobox domain-containing protein
KEGG ortholog K19774
Symbol: DVE1

Pathways
  Longevity regulating pathway - worm (map04212)

Genes in model organisms
  Drosophila melanogaster (fruit fly): dve
  Caenorhabditis elegans (nematode): dve-1

References
  Haynes CM et al. ClpP mediates activation of a mitochondrial unfolded protein response in C. elegans. Dev Cell 13:467-80 (2007) PMID:17925224
